Pathway figure: Implication of Hsp70 as a mediator of the anti-apoptotic effects of nitric oxide
Paper: Mediators and mechanisms of heat shock protein 70 based cytoprotection in obstructive nephropathy. Luciana Mazzei, et al. Cell Stress Chaperones. 2015 Nov;20(6):893-906. PMC4595437, F1
Text mining of the figure suggests these Homo sapiens genes: APAF1, WT1, MAPK10, MAPK9, HSD17B6, MAPK8, BCL2, IL6

Caption: Implication of Hsp70 as a mediator of the anti-apoptotic effects of nitric oxide. a Cellular stress is associated with protein misfolding and increases in intracellular NO. In response to such stresses, HSF trimerises in an NO-dependent manner and translocates to the nucleus to transcriptionally activate the expression of Hsp70 via interaction with HSEs on the promoter region. The net effect of this is an increase in the cellular chaperone capacity which favors cell survival. Additionally Hsp70 via its links with WT-1 stabilizes Bcl-2 limiting the potential for Cyt C release from the mitochondrion and the activation of the intrinsic apoptotic pathway. Positive feedback on this system is achieved via the activity of iNOS. b Reduced cellular NO production decreases WT-1, and Bcl-2 levels. This is associated with Cyt C release and the activation of the intrinsic pathway of apoptosis. Hsp70 expression is also reduced and sequestration with Hsf1 prevents the inhibition of APAF-1 which promotes the progression of the apoptotic pathway. HSF heat shock factor, NO nitric oxide, WT-1 Wilms tumor 1, Bcl-2 B cell lymphoma 2, APAF-1 apoptotic protease activating factor 1
